EC 2.7.12.2: mitogen-activated protein kinase kinase (BRENDA) (part 6 of 10)

Function (continued):
- physiological function (mitogen-activated protein kinase kinase VdPbs2 is a key regulator of microsclerotia formation, oxidative stress and fungicide response and plant virulence in Verticillium dahliae via regulating the activity of VdHog1, a mitogen-activated protein kinase, MAPK. VdPbs2 and VdHog1 function in a cascade that regulates microsclerotia formation and virulence, but not all VdHog1 dependent functions are VdPbs2 regulated. VdPbs2 is essential for the oxidative stress response and is required for plant infection, VdPbs2 may be involved in the penetration process during plant infection); Verticillium dahliae [Tian 2016]
- physiological function (mutants deficient in PBS expression have significant reductions in vegetative growth and are sensitive to calcofluor white, an inhibitor of cell wall synthesis. Mutants also lose pathogenicity and are sensitive to an osmotic stress-inducing medium containing NaCl and sorbitol. Mutants have increased resistance to the dicarboximide fungicide iprodione and the triazole fungicide tebuconazole); Pyrenophora graminea [Liang 2019]
- physiological function (quantitative trait locus Qsd2-AK at SD2 is the single major determinant explaining the difference in seed dormancy between the dormant cultivar Azumamugi (Az) and the nondormant cultivar Kanto Nakate Gold (KNG). The dormant Az allele of MKK3 is recessive, the N260T substitution in this allele decreases MKK3 kinase activity and appears to be causal for Qsd2-AK. The N260T substitution occurs in the immediate ancestor allele of the dormant allele, and the established dormant allele became prevalent in barley cultivars grown in East Asia, where the rainy season and harvest season often overlap. Germination percentage of a loss of function mutant is reduced to 23%); Hordeum vulgare [Nakamura 2016]
- physiological function (regulatory role of gene OsMKK6 on its regulon of genes, possible physiological role of OsMKK6 in modulating gene expression and signaling pathways during different stresses); Oryza sativa Indica Group [Kumar 2014]
- physiological function (the enzyme plays a key role in multiple physiologic and pathophysiologic processes such as inflammation and tumor suppression); Homo sapiens [Geng 2015]
- physiological function (the enzyme plays a role in MAPK signalling cascades involved in salt stress responses); Arabidopsis thaliana [Xing 2015]
- physiological function (the mitogen-activated protein kinase kinase BOS5 is involved in regulating vegetative differentiation and virulence in Botrytis cinerea); Botrytis cinerea [Yan 2010]
- physiological function (the silencing of MKK5 significantly decreases the proliferation of procyclic forms of Trypanosoma brucei. In the total proteome, a general decrease in proteins related to ribosome and translation as well as down-regulation of several components of the fatty acids biosynthesis pathway are observed. In addition, alterations in the protein levels and phosphorylation of key metabolic enzymes are observed); Trypanosoma brucei [Kugeratski 2018]
- physiological function (the stress kinase mitogen-activated protein kinase kinase 7 (MKK7) is a specific activator of c-Jun N-terminal kinase (JNK), which controls various physiological processes, such as cell proliferation, apoptosis, differentiation, and migration. Involvement of stress kinase mitogen-activated protein kinase kinase 7 in regulation of mammalian circadian clock, overview. JNK interacts with PER2 at both the exogenous and endogenous levels, and MKK7-mediated JNK activation increases the half-life of PER2 protein by inhibiting its ubiquitination. The PER2 protein stabilization induced by MKK7-JNK fusion protein reduces the degradation of PER2 induced by casein kinase 1epsilon. MKK7 controls circadian gene expression in cultured cells); Homo sapiens, Mus musculus [Uchida 2012]
- physiological function (transcriptional activity of MyoD is critical in understanding skeletal muscle development and regeneration. Mitogen-activated protein kinase kinase 1 (MEK1) stabilizes MyoD through direct phosphorylation at tyrosine 156 during myogenic differentiation. The amount of MyoD co-precipitated with MAFbx/AT-1 is reduced in the presence of active MEK1. The phosphorylation probably interrupts the binding of MAFbx/AT-1 to MyoD and thereby increases its stability. The MEK1-induced phosphorylation of MyoD enhances heterodimerization with E proteins); Homo sapiens [Jo 2011]
- physiological function (transgenic tobacco lines overexpressing MAPKK4 show a certain degree of improvement in salt tolerance, germination, and growth. NaCl inhibits growth of overexpressed line and wild-type at the seedling stage. The overexpressing line shows longer root length, higher fresh weight, and lower malondialdehyde content in transgenic lines in comparison with that in wild-type); Populus trichocarpa [Yang 2017]
- physiological function mitogen-activated protein kinase kinase MKK9 is involved in plant N responses by regulating production of anthocyanins and the ability of N acquisition under low N conditions. Transgenic plants that express a constitutively active version of MKK9 show decreased accumulation of anthocynanins and reduced expression of key anthocyanin biosynthetic genes under low N condition compared to the plants expressing the inactive form of MKK9. Plants with constitutively active version of MKK9 accumulate more N and have higher expression of N acquisition-related genes under low N condition as compared with the inactive MKK9 plants; Arabidopsis thaliana [Luo 2017]
- physiological function role of OsMKK6 gene in salt stress signaling in rice. Constitutively active OsMKK6 overexpressing rice plants exhibit higher salt stress tolerance, overview; Oryza sativa Indica Group [Kumar 2013]

Expression:
- construction of a kinase-dead enzyme mutant; Arabidopsis thaliana [Xing 2015]
- expression of MAPKK4 increases in presence of 150 mM NaCl in leaves but initially reduces and then increases in roots. Salt stress fails to induce MAPKK4 expression in stems; Populus trichocarpa [Yang 2017]
- inoculation with Mesorhizobium loti MAFF303099 does not induce the SIP2 enzyme expression; Lotus japonicus [Chen 2012]
- down-regulated (hairy roots expressing SIP2 RNAi have downregulated SIP2 mRNA levels in about 70% of transgenic hairy roots); Lotus japonicus [Chen 2012]
- down-regulated (osmotic stress and NaCl cause a significant decrease in GhMKK3 transcript levels. GhMKK3 expression is downregulated by treatment with hydrogen peroxide, abscisic acid, and with mannitol); Gossypium hirsutum [Wang 2016c]
- down-regulated (tert-butyl hydroperoxide induces the expression of MAP kinase (mainly JNK and ERK) in QZG cells); Homo sapiens [Wang 2010]
- in seedling, exprssion is induced by low N treatment (up-regulated); Arabidopsis thaliana [Luo 2017]
- salt and cold stresses upregulate expression of OsMKK6. OsMKK6 shows more transcript accumulation in both roots and leaves in salt stress whereas in cold stress transcript accumulation is higher in roots but shows less accumulation of transcript in drought stressed leaves (up-regulated); Oryza sativa Indica Group [Kumar 2013]
- up-regulated (NaCl, PEG, abscisic acid, H2O2 and cold stress induce the enzyme expression, overview); Zea mays [Cai 2014]
- up-regulated (expression of splice variant MEK1-X2 is induced by salt stress); Dunaliella salina [Tang 2020]
- up-regulated (gibberellic acid induces the enzyme expression); Gossypium hirsutum [Wang 2016c]

Localisation:
- acrosome (developing spermatids and epididymal spermatozoa, colocalization of MAP3K11 and CRISP2); Mus musculus [Gibbs 2007]
- cytoplasm; Homo sapiens, Verticillium dahliae, Gossypium hirsutum, Lotus japonicus, Arabidopsis thaliana, Oryza sativa Japonica Group, Colletotrichum gloeosporioides [Cunningham 2006, Tian 2016, Wang 2016c, Chen 2012, Lampard 2014, Duan 2014, Lin 2018, Gibson 2019]
- cytoplasm (MEK1, MEK2); eukaryota [Hunter 1995]
- cytoplasm (MKK4, mainly); Rattus norvegicus, Homo sapiens, Mus musculus [Whitmarsh 2007]
- cytoplasm (both splice variants MEK1-X1 and MEK1-X2); Dunaliella salina [Tang 2020]
- cytoplasm (late spermatocytes and round spermatids); Mus musculus [Gibbs 2007]
- cytosol; Leishmania mexicana [Kuhn 2005]
- cytosol (isoform MEK5 beta is primarily cytosolic); Rattus norvegicus [English 1995]
- extracellular; Homo sapiens, Rattus norvegicus [Zheng 1993, Chen 2008]
- flagellum (of promastigotes); Leishmania mexicana [Kuhn 2005]
- membrane (associated with); Rattus norvegicus [Xu 1996]
- mitochondrion; Arabidopsis thaliana [Lampard 2014]
- nucleus; Leishmania mexicana, Homo sapiens, Mus musculus, Gossypium hirsutum, Oryza sativa Japonica Group [Kuhn 2005, Uchida 2012, Wang 2016c, Duan 2014, Gibson 2019]
- nucleus (GFP fusion protein expressed in Saccharomyces cerevisiae); Populus trichocarpa [Yang 2017]
- nucleus (activated MEK1 associates with MyoD in the nucleus of differentiating myoblasts); Homo sapiens [Jo 2011]
- particle-bound (isoform MEK5 alpha); Rattus norvegicus [English 1995]
- plasma membrane; Lotus japonicus [Chen 2012]
- protoplast; Arabidopsis thaliana, Gossypium hirsutum [Doczi 2007, Xing 2015, Wang 2016c]

Source tissue:
- 89% of studied tissues with intestinal metaplasia lesions, 100% with gastric epithelial dysplasia lesions, 93% with primary cancer and 96% with metastatic cancer show positive MKK4 immunolabeling; Homo sapiens [Cunningham 2006]
- AT6.1 cell, lacks MKK4 expression, overexpression of MKK4 significantly reduces its metastatic ability; Rattus norvegicus [Whitmarsh 2007]
- NSCLC cell lines H1299, H226B, H226Br, H332, H358, H460, A549, H596, and Calu-6; Mus musculus [Xia 2007]
- OCI-AML-3 cell and MOLM-13 cell; Homo sapiens [Kojima 2007]
- U87 cell, U118 cell, SNB19 cell and U87deltaEGFR cell; Homo sapiens [Demuth 2007]
- cancer cell growth patterns, overview; Mesocricetus auratus [Tan 2004]
- gene SIP2 is constitutively expressed in all Lotus japonicus tissues examined; Lotus japonicus [Chen 2012]
- isoform MEK5 beta is ubiquitously distributed and primarily cytosolic. Isoform MEK5 alpha is expressed most highly in liver and brain and is particulate; Rattus norvegicus [English 1995]
- no expression in thymus, medium expression in GI-112 cell, weak expression in GI-117 cell; Homo sapiens [Michael 2006]
- not in spermatogonia, early primary spermatocytes, Sertoli cells, or peritubular myoid cells; Mus musculus [Gibbs 2007]
- the enzyme is developmentally regulated expressed, no expression in the amastigote stage in human host cells; Leishmania mexicana [Kuhn 2005]
- the enzyme is ubiquitously distributed in the plant. Relatively higher expression of OsMKK4/SMG1 is detected in younger organs than in older ones; Oryza sativa Japonica Group [Duan 2014]
- transcripts are found in all tissues tested, including leaf, root, stem, silk, cob and tassel; Zea mays [Chang 2017]
- ubiquitous expression of MKK4 in adult tissues; Rattus norvegicus, Homo sapiens, Mus musculus [Whitmarsh 2007]
- A-204 cell; Homo sapiens [Ding 2008]
- A-375 cell; Homo sapiens [Chapman 2011]
- A-549 cell; Homo sapiens [Ross 2007, Cully 2010]
- A-549 cell (human alveolar Type II epithelial adenocarcinoma cell line); Homo sapiens [Ross 2007]
- A-673 cell; Homo sapiens [Ding 2008]
- acute myeloid leukemia cell; Homo sapiens [Geng 2015]
- adenocarcinoma cell (pancreatic ductal); Mesocricetus auratus [Tan 2004]
- adenocarcinoma cell line (epithelium); Homo sapiens [Ross 2007]
- adrenal gland; Rattus norvegicus [Chen 2008]
- airway smooth muscle; Homo sapiens [Ross 2007]
- analysis of OsMKK6 expression profile in subsp. japonica. Among tissue specific expression OsMKK6 shows highest expression level in panicle followed by leaves, roots and least in culms. Transcript of OsMKK6 is noticed in almost all the tissue and its accumulation is highest in mature roots; Oryza sativa Indica Group [Kumar 2013]
- astrocytoma cell (MKK3 is a prognostic marker in malignant astrocytomas); Homo sapiens [Demuth 2007]
- brain; Mus musculus, Homo sapiens, Rattus norvegicus [Tobiume 1997, Nagase 1999, Gibbs 2007, Demuth 2007, Xia 2008]
- brain (93000 Da form); Mus musculus [Gibbs 2007]
- brain (expression at low levels); Mus musculus [Brott 1993]
- brain (high expression level of MKK4, expression in adult and fetal brain); Homo sapiens, Mus musculus [Whitmarsh 2007]
- brain (highest levels of expression); Mus musculus, Homo sapiens [Whitmarsh 2007]
- brain (isoenzyme MEK5 beta); Rattus norvegicus [English 1995]
- brain (weak expression); Homo sapiens [Michael 2006]
- brain cancer cell (impaired expression of MKK4); Homo sapiens [Whitmarsh 2007]
- brain cortex; Rattus norvegicus [Gil 2003]
- breast cancer cell (impaired expression of MKK4); Homo sapiens [Whitmarsh 2007]
- breast cancer cell line; Homo sapiens [Su 1998]
- breast carcinoma cell (strong expression); Homo sapiens [Michael 2006]
- bronchial epithelial cell; Homo sapiens [Whitmarsh 2007]
- BxPC-3 cell; Homo sapiens [Chapman 2011]
- C2C12 cell; Homo sapiens [Jo 2011]
- carcinoma cell; Homo sapiens [Yari 2015]
- cardiac muscle fiber; Rattus norvegicus [BRENDA reference 761466]
- cardiomyocyte; Mus musculus [Wang 2012]
- cell culture (from superior cervical ganglia); Rattus norvegicus [Atwal 2003]
- central nervous system (Mkk4 transcripts confined to the central nervous system in early embryogenesis, up to embryonic day 10); Mus musculus [Whitmarsh 2007]
- cerebellum (high expression level of MKK4); Homo sapiens, Mus musculus [Whitmarsh 2007]
- cerebellum (highest levels of expression); Mus musculus, Homo sapiens [Whitmarsh 2007]
- cerebral cortex (high expression level of MKK4); Homo sapiens, Mus musculus [Whitmarsh 2007]
- cerebral cortex (highest levels of expression); Mus musculus, Homo sapiens [Whitmarsh 2007]
- cervical cancer cell; Homo sapiens [Geng 2015]
- cob; Zea mays [Chang 2017]
- Colo-205 cell; Homo sapiens [Chapman 2011]
- colon; Homo sapiens [Chapman 2011]
- colon cancer cell; Homo sapiens [Geng 2015]
- Colon-26 cell; Mus musculus [Spicer 2007]
- colonic cancer cell line (colorectal cancer cell line); Homo sapiens [Su 1998]
- colorectal cancer cell; Homo sapiens [Geng 2015]
- conidium; Verticillium dahliae, Colletotrichum gloeosporioides [Tian 2016, Lin 2018]
- corn silk; Zea mays [Chang 2017]
- culm; Oryza sativa Indica Group [Kumar 2013]
- CX-1 cell (medium expression); Homo sapiens [Michael 2006]
- embryo (17 days post coitum, expression of ASK1 in developing skin, cartilage and bone); Mus musculus [Tobiume 1997]
- embryonic fibroblast; Mus musculus [Uchida 2012]
- embryonic stem cell; Mus musculus [Whitmarsh 2007, Wang 2012]
- epidermal cell; Oryza sativa Japonica Group [Duan 2014]
- epididymis; Mus musculus [Gibbs 2007]
- epithelial cell; Homo sapiens [Grund 2008]
- esophageal cancer cell; Homo sapiens [Geng 2015]
- fibroblast; Mus musculus [Whitmarsh 2007]
- fibrosarcoma cell; Homo sapiens [Ding 2008]
- fibrous histiocytoma cell; Homo sapiens [Ding 2008]
- ganglion (superior cervical); Rattus norvegicus [Atwal 2003]
- GCT cell; Homo sapiens [Ding 2008]
- glioma cell (MKK3 i s upregulated and activated in invasive glioma cells in vitro, overexpression and phosphorylation of MKK3 are linked to glioma invasion, MKK3 is overexpressed in invasive glioma cells in situ and correlates with active p38); Homo sapiens [Demuth 2007]
- H9c2 cell components of Porphyromonas gingivalis spent culture medium not only result in increased total MEK-1 and ERK-1 protein products, but also cause increased cellular size, DNA fragmentation, and nuclear condensation; Rattus norvegicus [Lee 2006]
- HCT-116 cell; Homo sapiens [Chapman 2011]
- heart; Homo sapiens, Mus musculus [Zhou 1995, Tobiume 1997, Ichijo 1997, Whitmarsh 2007]
- heart (93000 Da form); Mus musculus [Gibbs 2007]
- heart (expression at low levels in adult brain, expression at high levels in neonatal brain); Mus musculus [Brott 1993]
- heart (weak expression); Homo sapiens [Michael 2006]
- HEK-293T cell; Homo sapiens [Uchida 2012]
- HeLa cell; Homo sapiens [Uchida 2012]
- hematopoietic cell; Homo sapiens [Foltz 1998]
- hepatocellular carcinoma cell; Homo sapiens [Wang 2016b]
- hippocampus (high expression level of MKK4); Homo sapiens, Mus musculus [Whitmarsh 2007]
- hippocampus (highest levels of expression); Mus musculus, Homo sapiens [Whitmarsh 2007]
- HL-60 cell; Homo sapiens [Kojima 2007, Ripple 2013]
- HT-1080 cell; Homo sapiens [Ding 2008]
- HT-29 cell; Homo sapiens [Chapman 2011]
- hypha; Cryphonectria parasitica [Moretti 2014]
- hypothalamus (high expression level of MKK4); Homo sapiens, Mus musculus [Whitmarsh 2007]
- hypothalamus (highest levels of expression); Mus musculus, Homo sapiens [Whitmarsh 2007]
- KG-1 cell; Homo sapiens [Nagase 1996]
- kidney; Mus musculus, Rattus norvegicus [Tobiume 1997, Wu 1993b, Gibbs 2007]
- kidney (strongest expression in the human tissue panel); Homo sapiens [Michael 2006]
- L-5178-Y cell; Mus musculus [Moriguchi 1996a]
- large intestine; Mus musculus [Gibbs 2007]
- leaf; Ipomoea batatas, Lotus japonicus, Oryza sativa Japonica Group, Oryza sativa Indica Group, Populus trichocarpa, Zea mays [Chen 2007, Chen 2012, Duan 2014, Kumar 2013, Yang 2017, Chang 2017]
- leaf (stomata); Arabidopsis thaliana [Lampard 2014]
- leiomyosarcoma cell; Homo sapiens [Ding 2008]
- Leydig cell; Mus musculus [Gibbs 2007]
- liposarcoma cell; Homo sapiens [Ding 2008]
- liver; Mus musculus, Homo sapiens [Tobiume 1997, Wang 2010]
- liver (44000 Da form); Mus musculus [Gibbs 2007]
- liver (enzyme MEK5 alpha); Rattus norvegicus [English 1995]
- liver (high expression level of MKK4, expression in adult and fetal liver); Homo sapiens, Mus musculus [Whitmarsh 2007]
- liver (in later embryogenesis, starting at day 12, Mkk4 becomes highly expressed in the developing liver coincident with a period of active differentiation and an increase in liver size); Mus musculus [Whitmarsh 2007]
- liver (weak expression in adult and fetal liver); Homo sapiens [Michael 2006]
- lung; Mus musculus [Tobiume 1997]
- lung (93000 Da form); Mus musculus [Gibbs 2007]
- lung (weak expression); Homo sapiens [Michael 2006]
- lung cancer cell; Homo sapiens [Geng 2015]
- lung cancer cell (LX-1 cell, strong expression); Homo sapiens [Michael 2006]
- lung cancer cell line; Homo sapiens [Su 1998]
- lymph node (strongest expression in human immune panel); Homo sapiens [Michael 2006]
- lymphocyte (peripheral blood, weak expression); Homo sapiens [Michael 2006]
- macrophage; Homo sapiens [Wang 1996, Jia 2005]
- MEF cell; Mus musculus [Xia 2007]
- melanoma cell; Homo sapiens [Chapman 2011]
- melanoma cell (choroidal from eyes, and cutaneous); Homo sapiens [Calipel 2003]
- MiaPaCa-2 cell; Homo sapiens [Chapman 2011]
- microsclerotium; Verticillium dahliae [Tian 2016]
- muscle; Homo sapiens [Cuenda 1996]
- mycelium (no growth of wild-type and mutant strains at 8°C and 37°C); Cryphonectria parasitica [Moretti 2014]
- myoblast (activated MEK1 associates with MyoD in the nucleus of differentiating myoblasts); Homo sapiens [Jo 2011]
- myocardium; Rattus norvegicus [Lee 2006]
- nasopharyngeal carcinoma cell; Homo sapiens [Geng 2015]
- NCI cell; Homo sapiens [Ding 2008]
- neuron; Mus musculus [Karim 2006]

References:
[Hunter 1995] Hunter, T. Protein kinases and phosphatases: the yin and yang of protein phosphorylation and signaling (1995), Cell, 80, 225-236.
[Zhou 1995] Zhou, G.; Bao, Z.Q.; Dixon, J.E. Components of a new human protein kinase signal transduction pathway (1995), J. Biol. Chem., 270, 12665-12669.
[Moriguchi 1996a] Moriguchi, T.; Toyoshima, F.; Gotoh, Y.; Iwamatsu, A.; et al. Purification and identification of a major activator for p38 from osmotically shocked cells. Activation of mitogen-activated protein kinase kinase 6 by osmotic shock, tumor necrosis factor-alpha, and H2O2 (1996), J. Biol. Chem., 271, 26981-26988.
[Foltz 1998] Foltz, I.N.; Gerl, R.E.; Wieler, J.S.; Luckach, M.; Salmon, R.A.; Schrader, J.W. Human mitogen-activated protein kinase kinase 7 (MKK7) is a highly conserved c-Jun N-terminal kinase/stress-activated protein kinase (JNK/SAPK) activated by environmental stresses and physiological stimuli (1998), J. Biol. Chem., 273, 9344-9351.
[Tobiume 1997] Tobiume, K.; Inage, T.; Takeda, K.; Enomoto, S.; Miyazono, K.; Ichijo, H. Molecular cloning and characterization of the mouse apoptosis signal-regulating kinase 1 (1997), Biochem. Biophys. Res. Commun., 239, 905-910.
[Zheng 1993] Zheng, C.F.; Guan, K.L. Cloning and characterization of two distinct human extracellular signal-regulated kinase activator kinases, MEK1 and MEK2 (1993), J. Biol. Chem., 268, 11435-11439.
[Su 1998] Su, G.H.; Hilgers, W.; Shekher, M.C.; Tang, D.J.; Yeo, C.J.; Hruban, R.H.; Kern, S.E. Alterations in pancreatic, biliary, and breast carcinomas support MKK4 as a genetically targeted tumor suppressor gene (1998), Cancer Res., 58, 2339-2342.
[Cuenda 1996] Cuenda, A.; Alonso, G.; Morrice, N.; Jones, M.; Meier, R.; Cohen, P.; Nebreda, A.R. Purification and cDNA cloning of SAPKK3, the major activator of RK/p38 in stress- and cytokine-stimulated monocytes and epithelial cells (1996), EMBO J., 15, 4156-4164.
[Wu 1993b] Wu, J.; Harrison, J.K.; Vincent, L.A.; Haystead, C.; Haystead, T.A.; Michel, H.; Hunt, D.F.; Lynch, K.R.; Sturgill, T.W. Molecular structure of a protein-tyrosine/threonine kinase activating p42 mitogen-activated protein (MAP) kinase: MAP kinase kinase (1993), Proc. Natl. Acad. Sci. USA, 90, 173-177.
[English 1995] English, J.M.; Vanderbilt, C.A.; Xu, S.; Marcus, S.; Cobb, M.H. Isolation of MEK5 and differential expression of alternatively spliced forms (1995), J. Biol. Chem., 270, 28897-28902.
[Xu 1996] Xu, S.; Robbins, D.J.; Christerson, L.B.; English, J.M.; Vanderbilt, C.A.; Cobb, M.H. Cloning of rat MEK kinase 1 cDNA reveals an endogenous membrane-associated 195-kDa protein with a large regulatory domain (1996), Proc. Natl. Acad. Sci. USA, 93, 5291-5295.
[Brott 1993] Brott, B.K.; Alessandrini, A.; Largaespada, D.A.; Copeland, N.G.; Jenkins, N.A.; Crews, C.M.; Erikson, R.L. MEK2 is a kinase related to MEK1 and is differentially expressed in murine tissues (1993), Cell Growth Differ., 4, 921-929.
[Ichijo 1997] Ichijo, H.; Nishida, E.; Irie, K.; ten Dijke, P.; Saitoh, M.; Moriguchi, T.; Takagi, M.; Matsumoto, K.; Miyazono, K.; Gotoh, Y. Induction of apoptosis by ASK1, a mammalian MAPKKK that activates SAPK/JNK and p38 signaling pathways (1997), Science, 275, 90-94.
[Wang 1996] Wang, X.S.; Diener, K.; Jannuzzi, D.; Trollinger, D.; Tan, T.H.; Lichenstein, H.; Zukowski, M.; Yao, Z. Molecular cloning and characterization of a novel protein kinase with a catalytic domain homologous to mitogen-activated protein kinase kinase kinase (1996), J. Biol. Chem., 271, 31607-31611.
[Nagase 1999] Nagase, T.; Ishikawa, K.; Kikuno, R.; Hirosawa, M.; Nomura, N.; Ohara, O. Prediction of the coding sequences of unidentified human genes. XV. The complete sequences of 100 new cDNA clones from brain which code for large proteins in vitro (1999), DNA Res., 6, 337-345.
[Nagase 1996] Nagase, T.; Seki, N.; Ishikawa, K.; Ohira, M.; Kawarabayasi, Y.; Ohara, O.; Tanaka, A.; Kotani, H.; Miyajima, N.; Nomura, N. Prediction of the coding sequences of unidentified human genes. VI. The coding sequences of 80 new genes (KIAA0201-KIAA0280) deduced by analysis of cDNA clones from cell line KG-1 and brain (1996), DNA Res., 3; 321-329, 341-354.
[Jia 2005] Jia, Y.; Quinn, C.M.; Bump, N.J.; Clark, K.M.; Clabbers, A.; Hardman, J.; Gagnon, A.; Kamens, J.; Tomlinson, M.J.; Wishart, N.; Allen, H. Purification and kinetic characterization of recombinant human mitogen-activated protein kinase kinase kinase COT and the complexes with its cellular partner NF-kappa B1 p105 (2005), Arch. Biochem. Biophys., 441, 64-74.
[Gil 2003] Gil, C.; Chaib-Oukadour, I.; Aguilera, J. C-terminal fragment of tetanus toxin heavy chain activates Akt and MEK/ERK signalling pathways in a Trk receptor-dependent manner in cultured cortical neurons (2003), Biochem. J., 373, 613-620.
[Calipel 2003] Calipel, A.; Lefevre, G.; Pouponnot, C.; Mouriaux, F.; Eychene, A.; Mascarelli, F. Mutation of B-Raf in human choroidal melanoma cells mediates cell proliferation and transformation through the MEK/ERK Pathway (2003), J. Biol. Chem., 278, 42409-42418.
[Atwal 2003] Atwal, J.K.; Singh, K.K.; Tessier-Lavigne, M.; Miller, F.D.; Kaplan, D.R. Semaphorin 3F antagonizes neurotrophin-induced phosphatidylinositol 3-kinase and mitogen-activated protein kinase kinase signaling: a mechanism for growth cone collapse (2003), J. Neurosci., 23, 7602-7609.
[Kuhn 2005] Kuhn, D.; Wiese, M. LmxPK4, a mitogen-activated protein kinase kinase homologue of Leishmania mexicana with a potential role in parasite differentiation (2005), Mol. Microbiol., 56, 1169-1182.
[Karim 2006] Karim, F.; Hu, H.J.; Adwanikar, H.; Kaplan, D.R.; Gereau, R.W.T. Impaired inflammatory pain and thermal hyperalgesia in mice expressing neuron-specific dominant negative mitogen activated protein kinase kinase (MEK) (2006), Mol. Pain, 2, 2.
[Tan 2004] Tan, X.; Tamori, Y.; Egami, H.; Ishikawa, S.; Kurizaki, T.; Takai, E.; Hirota, M.; Ogawa, M. Analysis of invasion-metastasis mechanism in pancreatic cancer: involvement of tight junction transmembrane protein occludin and MEK/ERK signal transduction pathway in cancer cell dissociation (2004), Oncol. Rep., 11, 993-998.
[Michael 2006] Michael, L.; Swantek, J.; Robinson, M.J. Cloning and expression of human mitogen-activated protein kinase kinase 7gamma1 (2006), Biochem. Biophys. Res. Commun., 341, 679-683.
[Gibbs 2007] Gibbs, G.M.; Bianco, D.M.; Jamsai, D.; Herlihy, A.; Ristevski, S.; Aitken, R.J.; Kretser, D.M.; OBryan, M.K. Cysteine-rich secretory protein 2 binds to mitogen-activated protein kinase kinase kinase 11 in mouse sperm (2007), Biol. Reprod., 77, 108-114.
[Cunningham 2006] Cunningham, S.C.; Kamangar, F.; Kim, M.P.; Hammoud, S.; Haque, R.; Iacobuzio-Donahue, C.A.; Maitra, A.; Ashfaq, R.; Hustinx, S.; Heitmiller, R.E.; Choti, M.A.; Lillemoe, K.D.; Cameron, J.L.; Yeo, C.J.; Schulick, R.D.; Montgomery, E. Claudin-4, mitogen-activated protein kinase kinase 4, and stratifin are markers of gastric adenocarcinoma precursor lesions (2006), Cancer Epidemiol. Biomarkers Prev., 15, 281-287.
[Kojima 2007] Kojima, K.; Konopleva, M.; Samudio, I.J.; Ruvolo, V.; Andreeff, M. Mitogen-activated protein kinase kinase inhibition enhances nuclear proapoptotic function of p53 in acute myelogenous leukemia cells (2007), Cancer Res., 67, 3210-3219.
[Ross 2007] Ross, K.R.; Corey, D.A.; Dunn, J.M.; Kelley, T.J. SMAD3 expression is regulated by mitogen-activated protein kinase kinase-1 in epithelial and smooth muscle cells (2007), Cell. Signal., 19, 923-931.
[Lee 2006] Lee, S.D.; Chang, S.H.; Kuo, W.H.; Ying, T.H.; Kuo, W.W.; Li, P.C.; Hsu, H.H.; Lu, M.C.; Ting, H.; Huang, C.Y. Role of mitogen-activated protein kinase kinase in Porphyromonas gingivalis-induced myocardial cell hypertrophy and apoptosis (2006), Eur. J. Oral Sci., 114, 154-159.
[Xia 2007] Xia, D.; Srinivas, H.; Ahn, Y.H.; Sethi, G.; Sheng, X.; Yung, W.K.; Xia, Q.; Chiao, P.J.; Kim, H.; Brown, P.H.; Wistuba, I.I.; Aggarwal, B.B.; Kurie, J.M. Mitogen-activated protein kinase kinase-4 promotes cell survival by decreasing PTEN expression through an NF kappa B-dependent pathway (2007), J. Biol. Chem., 282, 3507-3519.
[Spicer 2007] Spicer, J.A.; Rewcastle, G.W.; Kaufman, M.D.; Black, S.L.; Plummer, M.S.; Denny, W.A.; Quin, J.; Shahripour, A.B.; Barrett, S.D.; Whitehead, C.E.; Milbank, J.B.; Ohren, J.F.; Gowan, R.C.; Omer, C.; Camp, H.S.; Esmaeil, N.; Moore, K.; Sebolt-Leopold, J.S.; Pryzbranowski, S.; Merriman, R.L.; Ortwine, D.F.; Warmus, 4-anilino-5-carboxamido-2-pyridone derivatives as noncompetitive inhibitors of mitogen-activated protein kinase kinase (2007), J. Med. Chem., 50, 5090-5102.
[Demuth 2007] Demuth, T.; Reavie, L.B.; Rennert, J.L.; Nakada, M.; Nakada, S.; Hoelzinger, D.B.; Beaudry, C.E.; Henrichs, A.N.; Anderson, E.M.; Berens, M.E. MAP-ing glioma invasion: mitogen-activated protein kinase kinase 3 and p38 drive glioma invasion and progression and predict patient survival (2007), Mol. Cancer Ther., 6, 1212-1222.
[Whitmarsh 2007] Whitmarsh, A.J.; Davis, R.J. Role of mitogen-activated protein kinase kinase 4 in cancer (2007), Oncogene, 26, 3172-3184.
[Doczi 2007] Doczi, R.; Brader, G.; Pettko-Szandtner, A.; Rajh, I.; Djamei, A.; Pitzschke, A.; Teige, M.; Hirt, H. The Arabidopsis mitogen-activated protein kinase kinase MKK3 is upstream of group C mitogen-activated protein kinases and participates in pathogen signaling (2007), Plant Cell, 19, 3266-3279.
[Chen 2007] Chen, Y.C.; Lin, H.H.; Jeng, S.T. Calcium influxes and mitogen-activated protein kinase kinase activation mediate ethylene inducing ipomoelin gene expression in sweet potato (2007), Plant Cell Environ., 31, 62-72.
[Chen 2008] Chen, Y.C.; Huang, S.H.; Wang, S.M. Adenosine-stimulated adrenal steroidogenesis involves the adenosine A2A and A2B receptors and the Janus kinase 2-mitogen-activated protein kinase kinase-extracellular signal-regulated kinase signaling pathway (2008), Int. J. Biochem. Cell Biol., 40, 2815-2825.
[Xia 2008] Xia, Y.; Wang, C.Z.; Liu, J.; Anastasio, N.C.; Johnson, K.M. Lithium protection of phencyclidine-induced neurotoxicity in developing brain: the role of phosphatidylinositol-3 kinase/Akt and mitogen-activated protein kinase kinase/extracellular signal-regulated kinase signaling pathways (2008), J. Pharmacol. Exp. Ther., 326, 838-848.
[Ding 2008] Ding, Y.; Boguslawski, E.A.; Berghuis, B.D.; Young, J.J.; Zhang, Z.; Hardy, K.; Furge, K.; Kort, E.; Frankel, A.E.; Hay, R.V.; Resau, J.H.; Duesbery, N.S. Mitogen-activated protein kinase kinase signaling promotes growth and vascularization of fibrosarcoma (2008), Mol. Cancer Ther., 7, 648-658.
[Grund 2008] Grund, E.M.; Kagan, D.; Tran, C.A.; Zeitvogel, A.; Starzinski-Powitz, A.; Nataraja, S.; Palmer, S.S. Tumor necrosis factor-alpha regulates inflammatory and mesenchymal responses via mitogen-activated protein kinase kinase, p38, and nuclear factor kappaB in human endometriotic epithelial cells (2008), Mol. Pharmacol., 73, 1394-1404.
[Wang 2010] Wang, X.; Ye, X.L.; Liu, R.; Chen, H.L.; Bai, H.; Liang, X.; Zhang, X.D.; Wang, Z.; Li, W.L.; Hai, C.X. Antioxidant activities of oleanolic acid in vitro: possible role of Nrf2 and MAP kinases (2010), Chem. Biol. Interact., 184, 328-337.
[Cully 2010] Cully, M.; Genevet, A.; Warne, P.; Treins, C.; Liu, T.; Bastien, J.; Baum, B.; Tapon, N.; Leevers, S.J.; Downward, J. A role for p38 stress-activated protein kinase in regulation of cell growth via TORC1 (2010), Mol. Cell. Biol., 30, 481-495.
[Yari 2015] Yari, H.; Ganjalikhany, M.R.; Sadegh, H. In silico investigation of new binding pocket for mitogen activated kinase kinase (MEK): development of new promising inhibitors (2015), Comput. Biol. Chem., 59 Pt A, 185-198.
[Chapman 2011] Chapman, M.S.; Miner, J.N. Novel mitogen-activated protein kinase kinase inhibitors (2011), Expert Opin. Investig. Drugs, 20, 209-220.
[Tian 2016] Tian, L.; Wang, Y.; Yu, J.; Xiong, D.; Zhao, H.; Tian, C. The mitogen-activated protein kinase kinase VdPbs2 of Verticillium dahliae regulates microsclerotia formation, stress response, and plant infection (2016), Front. Microbiol., 7, 1532.
[Yan 2010] Yan, L.; Yang, Q.; Sundin, G.W.; Li, H.; Ma, Z. The mitogen-activated protein kinase kinase BOS5 is involved in regulating vegetative differentiation and virulence in Botrytis cinerea (2010), Fungal Genet. Biol., 47, 753-760.
[Jo 2011] Jo, C.; Cho, S.J.; Jo, S.A. Mitogen-activated protein kinase kinase 1 (MEK1) stabilizes MyoD through direct phosphorylation at tyrosine 156 during myogenic differentiation (2011), J. Biol. Chem., 286, 18903-18913.
[Wang 2012] Wang, J.; Chen, L.; Ko, C.I.; Zhang, L.; Puga, A.; Xia, Y. Distinct signaling properties of mitogen-activated protein kinase kinases 4 (MKK4) and 7 (MKK7) in embryonic stem cell (ESC) differentiation (2012), J. Biol. Chem., 287, 2787-2797.
[Uchida 2012] Uchida, Y.; Osaki, T.; Yamasaki, T.; Shimomura, T.; Hata, S.; Horikawa, K.; Shibata, S.; Todo, T.; Hirayama, J.; Nishina, H. Involvement of stress kinase mitogen-activated protein kinase kinase 7 in regulation of mammalian circadian clock (2012), J. Biol. Chem., 287, 8318-8326.
[Ripple 2013] Ripple, M.; Kim, N.; Springett, R. Acute mitochondrial inhibition by mitogen-activated protein kinase/extracellular signal-regulated kinase kinase (MEK) 1/2 inhibitors regulates proliferation (2013), J. Biol. Chem., 288, 2933-2940.
[Xing 2015] Xing, Y.; Chen, W.H.; Jia, W.; Zhang, J. Mitogen-activated protein kinase kinase 5 (MKK5)-mediated signalling cascade regulates expression of iron superoxide dismutase gene in Arabidopsis under salinity stress (2015), J. Exp. Bot., 66, 5971-5981.
[Cai 2014] Cai, G.; Wang, G.; Wang, L.; Liu, Y.; Pan, J.; Li, D. A maize mitogen-activated protein kinase kinase, ZmMKK1, positively regulated the salt and drought tolerance in transgenic Arabidopsis (2014), J. Plant Physiol., 171, 1003-1016.
[Geng 2015] Geng, P.; Ou, J.; Xie, G.; Li, J.; Zhao, X.; Xiang, L.; Liao, Y.; Wang, N.; Liang, H. Mitogen-activated protein kinase kinase 4 gene polymorphism and cancer risk (2015), Medicine (Baltimore), 94, e0938.
[Wang 2016b] Wang, L.; Chen, C.; Feng, S.; Lei, P.; Tian, J. Mitogen-activated protein kinase kinase 3 induces cell cycle arrest via p38 activation mediated Bmi-1 downregulation in hepatocellular carcinoma (2016), Mol. Med. Rep., 13, 243-248.
[Moretti 2014] Moretti, M.; Rossi, M.; Ciuffo, M.; Turina, M. Functional characterization of the three mitogen-activated protein kinase kinases (MAP2Ks) present in the Cryphonectria parasitica genome reveals the necessity of Cpkk1 and Cpkk2, but not Cpkk3, for pathogenesis on chestnut (Castanea spp.) (2014), Mol. Plant Pathol., 15, 500-512.
[Wang 2016c] Wang, C.; Lu, W.; He, X.; Wang, F.; Zhou, Y.; Guo, X.; Guo, X. The cotton mitogen-activated protein kinase kinase 3 functions in drought tolerance by regulating stomatal responses and root growth (2016), Plant Cell Physiol., 57, 1629-1642.
[Chen 2012] Chen, T.; Zhu, H.; Ke, D.; Cai, K.; Wang, C.; Gou, H.; Hong, Z.; Zhang, Z. A MAP kinase kinase interacts with SymRK and regulates nodule organogenesis in Lotus japonicus (2012), Plant Cell, 24, 823-838.
[Lampard 2014] Lampard, G.R.; Wengier, D.L.; Bergmann, D.C. Manipulation of mitogen-activated protein kinase kinase signaling in the Arabidopsis stomatal lineage reveals motifs that contribute to protein localization and signaling specificity (2014), Plant Cell, 26, 3358-3371.
[Duan 2014] Duan, P.; Rao, Y.; Zeng, D.; Yang, Y.; Xu, R.; Zhang, B.; Dong, G.; Qian, Q.; Li, Y. SMALL GRAIN 1, which encodes a mitogen-activated protein kinase kinase 4, influences grain size in rice (2014), Plant J., 77, 547-557.
[Kumar 2014] Kumar, K.; Sinha, A.K. Genome-wide transcriptome modulation in rice transgenic lines expressing engineered mitogen activated protein kinase kinase 6 (2014), Plant Signal. Behav., 9, e28502.
[Kumar 2013] Kumar, K.; Sinha, A.K. Overexpression of constitutively active mitogen activated protein kinase kinase 6 enhances tolerance to salt stress in rice (2013), Rice (N.Y.), 6, 25.
[Luo 2017] Luo, J.; Wang, X.; Feng, L.; Li, Y.; He, J.X. The mitogen-activated protein kinase kinase 9 (MKK9) modulates nitrogen acquisition and anthocyanin accumulation under nitrogen-limiting condition in Arabidopsis (2017), Biochem. Biophys. Res. Commun., 487, 539-544 .
[Tang 2020] Tang, Z.; Cao, X.; Zhang, Y.; Jiang, J.; Qiao, D.; Xu, H.; Cao, Y. Two splice variants of the DsMEK1 mitogen-activated protein kinase kinase (MAPKK) are involved in salt stress regulation in Dunaliella salina in different ways (2020), Biotechnol. Biofuels, 13, 147 .
[Nakamura 2016] Nakamura, S.; Pourkheirandish, M.; Morishige, H.; Kubo, Y.; Nakamura, M.; Ichimura, K.; Seo, S.; Kanamori, H.; Wu, J.; Ando, T.; Hensel, G.; Sameri, M.; Stein, N.; Sato, K.; Matsumoto, T.; Yano, M.; Komatsuda, T. Mitogen-activated protein kinase kinase 3 regulates seed dormancy in barley (2016), Curr. Biol., 26, 775-781 .
[Lin 2018] Lin, C.; Huang, G.; Zheng, F.; Miao, W. Functional characterization of CgPBS2, a MAP kinase kinase in Colletotrichum gloeosporioides, using osmotic stress sensitivity as a selection marker (2018), Eur. J. Plant Pathol., 152, 801-813 .
[Liang 2019] Liang, Q.; Li, B.; Wang, J.; Ren, P.; Yao, L.; Meng, Y.; Si, E.; Shang, X.; Wang, H. PGPBS, a mitogen-activated protein kinase kinase, is required for vegetative differentiation, cell wall integrity, and pathogenicity of the barley leaf stripe fungus Pyrenophora graminea (2019), Gene, 696, 95-104 .
[Yang 2017] Yang, C.; Wang, R.; Gou, L.; Si, Y.; Guan, Q. Overexpression of Populus trichocarpa mitogen-activated protein kinase kinase4 enhances salt tolerance in tobacco (2017), Int. J. Mol. Sci., 18, 2090 .
[BRENDA reference 761466] BRENDA reference 761466 
[Kugeratski 2018] Kugeratski, F.G.; Batista, M.; Lima, C.V.P.; Neilson, L.J.; da Cunha, E.S.; de Godoy, L.M.; Zanivan, S.; Krieger, M.A.; Marchini, F.K. Mitogen-activated protein kinase kinase 5 regulates proliferation and biosynthetic processes in procyclic forms of Trypanosoma brucei (2018), J. Proteome Res., 17, 108-118 .
[Gibson 2019] Gibson, E.S.; Woolfrey, K.M.; Li, H.; Hogan, P.G.; Nemenoff, R.A.; Heasley, L.E.; DellAcqua, M.L. Subcellular localization and activity of the mitogen-activated protein kinase kinase 7 (MKK7) gamma isoform are regulated through binding to the phosphatase calcineurin (2019), Mol. Pharmacol., 95, 20-32 .
[Chang 2017] Chang, Y.; Yang, H.; Ren, D.; Li, Y. Activation of ZmMKK10, a maize mitogen-activated protein kinase kinase, induces ethylene-dependent cell death (2017), Plant Sci., 264, 129-137 .